Enzyme: FAK1 (protein tyrosine kinase 2)
Species: Homo sapiens
Database: iPTMnet

Substrates (phosphorylation sites) (3):
- ACTN1 (actinin alpha 1): Y12 (UniProt); PMID 11369769
- GRB7 (growth factor receptor bound protein 7): Y188 (UniProt); Y338 (UniProt); PMID 19473962
- WASL (WASP like actin nucleation promoting factor): Y256 (UniProt); PMID 16257963
